Organism: Homo sapiens
Assembly: Heterodimer

Components:
1. DDIT3 (DNA damage-inducible transcript 3 protein, UniProt P35638), 1 copy
2. BATF3 (Basic leucine zipper transcriptional factor ATF-like 3, UniProt Q9NR55), 1 copy

Evidence: physical interaction evidence used in manual assertion (ECO:0000353); intact:EBI-26586070
References: PMID 28186491, PMID 23661758

Complex: bZIP transcription factor complex, BATF3-DDIT3
Complex Portal accession: CPX-7106
Also called: BATF3-CHOP transcription factor complex

Transcription factor complex which binds to a specific DNA consensus sequence to regulate transcription. The DNA recognition sequence depends on the composition of the bZIP dimer with the complex either binding to the preferred region of one of the partners or to a novel bZIP cognate site.

Properties: Dimerization is mediated by the basic leucine-zipper (bZIP) 60-80 amino acid domain, consisting of a highly conserved DNA binding basic region and a more diversified leucine zipper dimerization region. The latter domain adopts an alpha helical structure where leucine, or leucine-like, side chains line up on the same side of the helix and interact with the alpha helix of the leucine zipper of the other family member to enable dimer formation. DNA binding specificity appears to be linked to low-affinity binding sites which guide transcription factors to their cognate target sites.

Gene Ontology: DNA-binding transcription factor activity, RNA polymerase II-specific (GO:0000981); RNA polymerase II transcription regulator complex (GO:0090575); regulation of transcription by RNA polymerase II (GO:0006357); nucleus (GO:0005634); RNA polymerase II transcription regulatory region sequence-specific DNA binding (GO:0000977)